iEcSMS35_1347: Valine, Leucine, and Isoleucine Metabolism
Organism: Escherichia coli SMS-3-5
16 reactions and 15 genes.

reaction | equation | compartment | EC | gene rule | PMID
DHAD1: Dihydroxy-acid dehydratase (2,3-dihydroxy-3-methylbutanoate) | (R)-2,3-Dihydroxy-3-methylbutanoate → 3-Methyl-2-oxobutanoate + H2O | cytosol | 4.2.1.9 | ilvD [EcSMS35_4137] | -
IPPS: 2-isopropylmalate synthase | 3-Methyl-2-oxobutanoate + Acetyl-CoA + H2O → 3-Carboxy-3-hydroxy-4-methylpentanoate + CoA + H+ | cytosol | 2.3.3.13 | leuA [EcSMS35_0079] | -
IPPMIb: 2-isopropylmalate hydratase | 2-Isopropylmaleate + H2O ⇌ 3-Carboxy-3-hydroxy-4-methylpentanoate | cytosol | 4.2.1.33 | leuD [EcSMS35_0076] and leuC [EcSMS35_0077] | -
VALTA: Valine transaminase | 2-Oxoglutarate + L-Valine ⇌ 3-Methyl-2-oxobutanoate + L-Glutamate | cytosol | 2.6.1.42, 2.6.1.6 | ilvE [EcSMS35_4136] | -
VPAMTr_copy1: Valine-pyruvate aminotransferase | 3-Methyl-2-oxobutanoate + L-Alanine ⇌ Pyruvate + L-Valine | cytosol | 2.6.1.66 | EcSMS35_3895 | -
ACHBS: 2-aceto-2-hydroxybutanoate synthase | 2-Oxobutanoate + H+ + Pyruvate → (S)-2-Aceto-2-hydroxybutanoate + CO2 | cytosol | 2.2.1.6 | (ilvN [EcSMS35_4037] and ilvB [EcSMS35_4038]) or (ilvI [EcSMS35_0083] and ilvH [EcSMS35_0084]) | -
KARA2: Ketol-acid reductoisomerase (2-Acetolactate) | (S)-2-Aceto-2-hydroxybutanoate + H+ + NADPH ⇌ (R)-2,3-Dihydroxy-3-methylpentanoate + NADP+ | cytosol | 1.1.1.86 | ilvC [EcSMS35_4140] | -
DHAD2: Dihydroxy-acid dehydratase (2,3-dihydroxy-3-methylpentanoate) | (R)-2,3-Dihydroxy-3-methylpentanoate → (S)-3-Methyl-2-oxopentanoate + H2O | cytosol | 4.2.1.9 | ilvD [EcSMS35_4137] | -
ILETA: Isoleucine transaminase | 2-Oxoglutarate + L-Isoleucine ⇌ (S)-3-Methyl-2-oxopentanoate + L-Glutamate | cytosol | 2.6.1.42 | ilvE [EcSMS35_4136] | -
LEUTAi: Leucine transaminase (irreversible) | 4-Methyl-2-oxopentanoate + L-Glutamate → 2-Oxoglutarate + L-Leucine | cytosol | 2.6.1.42, 2.6.1.6, 2.6.1.67 | ilvE [EcSMS35_4136] or tyrB [EcSMS35_4515] | -
ACLS: Acetolactate synthase | H+ + 2 Pyruvate → (S)-2-Acetolactate + CO2 | cytosol | 2.2.1.6 | (ilvN [EcSMS35_4037] and ilvB [EcSMS35_4038]) or (ilvI [EcSMS35_0083] and ilvH [EcSMS35_0084]) | -
KARA1: Ketol-acid reductoisomerase (2,3-dihydroxy-3-methylbutanoate) | (R)-2,3-Dihydroxy-3-methylbutanoate + NADP+ ⇌ (S)-2-Acetolactate + H+ + NADPH | cytosol | 1.1.1.86, 1.1.1.383 | ilvC [EcSMS35_4140] | -
IPMD: 3-isopropylmalate dehydrogenase | 3-Carboxy-2-hydroxy-4-methylpentanoate + NAD+ → 3-Carboxy-4-methyl-2-oxopentanoate + H+ + NADH | cytosol | 1.1.1.85 | leuB [EcSMS35_0078] | -
OMCDC: 2-Oxo-4-methyl-3-carboxypentanoate decarboxylation | 3-Carboxy-4-methyl-2-oxopentanoate + H+ → 4-Methyl-2-oxopentanoate + CO2 | cytosol | 1.1.1.85 | none (spontaneous) | -
IPPMIa: 3-isopropylmalate dehydratase | 3-Carboxy-2-hydroxy-4-methylpentanoate ⇌ 2-Isopropylmaleate + H2O | cytosol | 4.2.1.33 | leuD [EcSMS35_0076] and leuC [EcSMS35_0077] | -
THRD_L: L-threonine deaminase | L-Threonine → 2-Oxobutanoate + Ammonium | cytosol | 4.3.1.19 | tdcB [EcSMS35_3413] or ilvA [EcSMS35_4139] | -